Complex: 20S proteasome
Organism: Mus musculus
Source: CORUM 5.0

Subunits:
- Psma1
- Psma2
- Psma3
- Psma4
- Psma5
- Psma6
- Psma7
- Psmb1
- Psmb2
- Psmb3
- Psmb4
- Psmb5
- Psmb6
- Psmb7